One subsystem of Kulyashov2020 - Genome-Scale Metabolic Model for Geobacillus icigianus (BioModels BIOMD0000001091), a genome-scale metabolic model of Geobacillus icigianus: 6 reactions and 10 genes.
The model assigns no subsystems; reactions are grouped by the KEGG pathway of their KEGG reaction, so a group may be only a fragment of its pathway.

- Palmitoyl-CoA + Retinol <=> CoA + Retinol palmitate in the cytosol. Palmitoyl-CoA:retinol O-acyltransferase (EC 2.3.1.76), encoded by EP10_13215.
- Acyl-CoA + Retinol <=> CoA + Retinyl ester + H+ in the cytosol. Acyl-CoA:retinol O-acyltransferase (EC 2.3.1.76), encoded by EP10_13215.
- NAD + Retinol <=> H+ + NADH + Retinal in the cytosol. retinol:NAD+ oxidoreductase (EC 1.1.1.105, 1.1.1.1), encoded by KFX34733.1 and KFX34691.1 and KFX31005.1 and KFX31594.1 and EP10_06275 and EP10_06035 and KFX36073.1 and EP10_18160.
- H2O + NAD + Retinal <=> 2 H+ + NADH + Tretin M in the cytosol. retinal:NAD+ oxidoreductase (EC 1.2.1.36), encoded by EP10_12555.
- Palmitoyl-CoA + 11-cis-Retinol <=> CoA + 11-cis-Retinyl palmitate in the cytosol. Palmitoyl-CoA:retinol O-acyltransferase (EC 2.3.1.76), encoded by EP10_13215.
- H2O + NAD + 9-cis-Retinal <=> 9-cis-Retinoic acid + 2 H+ + NADH in the cytosol. retinal:NAD+ oxidoreductase (EC 1.2.1.36), encoded by EP10_12555.

Subsystem: Retinol metabolism